Schematic diagram showing the putative TGFB signaling pathways involved in EndoMT
Molecular mechanisms of endothelial to mesenchymal cell transition (EndoMT) in experimentally induced fibrotic diseases. Sonsoles Piera-Velazquez, et al. Fibrogenesis Tissue Repair. 2012;5(Suppl 1):S7-S7. PMC3368755, F2

Schematic diagram showing the putative TGF-β signaling pathways involved in EndoMT. The diagram shows the numerous putative pathways that may participate in the EndoMT process and may be involved in the pathogenesis of human fibrotic disorders. One central pathway initiated following ligand-binding activation of the Smad-independent TGF-β pathway causes phosphorylation of GSK-3β mediated by PKC-δ and the cAbl non-receptor kinase. Phosphorylation of GSK-3β at serine 9 (ser9) causes its inhibition which then allows Snail1 to enter the nucleus. Nuclear accumulation of Snail1 results in marked stimulation of Snail1 expression which then leads to acquisition of the myofibroblast phenotype with stimulation of α-SMA. The inhibition of GSK-3β ser9 phosphorylation by specific inhibition of PKC-δ or c-Abl activity allows GSK-3β to phosphorylate Snail1 targeting it for proteosomal degradation and thus, effectively abolishes the acquisition of the myofibroblastic phenotype and the fibrotic response. Other pathways such as the ET-1, Wnt, hypoxia and cellular stress pathways may also participate although the molecular events have not been fully elucidated. Modified from Li and Jimenez [].
